# MAPK4
Type: protein
Organism: Homo sapiens
Identifier: P31152
Protein name: Mitogen-activated protein kinase 4

Targets:
- MAPK4 up-regulates the activity of AKT1 by phosphorylation at Thr308. PMID 30688659
- MAPK4 up-regulates the activity of DUSP2 by phosphorylation. PMID 28252035
- MAPK4 up-regulates the activity of MAPKAPK5 by phosphorylation at Thr182. PMID 20734105